A mathematical model

Component Protocol
  I_app = {9.5 if time >= 0 and time <= 5; 9.5 if time >= 310 and time <= 315; otherwise 0}

This is A novel computational model of the human ventricular action potential and Ca transient (CellML model, repository ModelEngineering/ExplorerSB).

Publication: PMID 19835882

This CellML model is part of a CellML 1.1 model, this segment contain the 'pacenew' stimulus protocol. The units are consistent throughout and it runs in OpenCell to recreate the published results.
ABSTRACT: We have developed a detailed mathematical model for Ca handling and ionic currents in the human ventricular myocyte. Our aims were to: (1) simulate basic excitation-contraction coupling phenomena; (2) use realistic repolarizing K current densities; (3) reach steady-state. The model relies on the framework of the rabbit myocyte model previously developed by our group, with subsarcolemmal and junctional compartments where ion channels sense higher [Ca] vs. bulk cytosol. Ion channels and transporters have been modeled on the basis of the most recent experimental data from human ventricular myocytes. Rapidly and slowly inactivating components of I(to) have been formulated to differentiate between endocardial and epicardial myocytes. Transmural gradients of Ca handling proteins and Na pump were also simulated. The model has been validated against a wide set of experimental data including action potential duration (APD) adaptation and restitution, frequency-dependent increase in Ca transient peak and [Na](i). Interestingly, Na accumulation at fast heart rate is a major determinant of APD shortening, via outward shifts in Na pump and Na-Ca exchange currents. We investigated the effects of blocking K currents on APD and repolarization reserve: I(Ks) block does not affect the former and slightly reduces the latter; I(K1) blockade modestly increases APD and more strongly reduces repolarization reserve; I(Kr) blockers significantly prolong APD, an effect exacerbated as pacing frequency is decreased, in good agreement with experimental results in human myocytes. We conclude that this model provides a useful framework to explore excitation-contraction coupling mechanisms and repolarization abnormalities at the single myocyte level.
The original paper reference is cited below:
A novel computational model of the human ventricular action potential and Ca transient, Eleonora Grandi, Francesco S. Pasqualini, Donald M. Bers, 2010, Journal of Molecular and Cellular Cardiology, volume 48, 112-121. PubMed ID: 19835882